Phosphatidylinositol 3-kinase (PIK3CA, PIK3R1)

Organism: Homo sapiens

Regulation
Phosphatidylinositol 3-kinase (PIK3CA, PIK3R1) activates (+) Diacylglycerol kinase alpha
Phosphatidylinositol 3-kinase (PIK3CA, PIK3R1) activates (+) Inositol 1,3,4-trisphosphate

Subunits
Phosphatidylinositol-4,5-bisphosphate 3-kinase catalytic subunit alpha isoform (PIK3CA, UniProt P42336), EC 2.7.1.153; 2.7.11.1. Phosphorylates PtdIns, PtdIns4P and PtdIns(4,5)P2 with a preference for PtdIns(4,5)P2
Phosphatidylinositol 3-kinase regulatory subunit alpha (PIK3R1, UniProt P27986). Binds to activated (phosphorylated) protein-Tyr kinases, through its SH2 domain, and acts as an adapter, mediating the association of the p110 catalytic unit to the plasma membrane. Necessary for the insulin-stimulated increase in glucose uptake and glycogen synthesis in insulin-sensitive tissues